Pathway: gluconeogenesis
Organism: Lactobacillus delbrueckii subsp. bulgaricus

Class: Carbohydrate biosynthesis

Member: Triosephosphate isomerase, gene tpiA, UniProt O32757, EC 5.3.1.1
  D-glyceraldehyde 3-phosphate = dihydroxyacetone phosphate [RHEA:18585]
  Location: Cytoplasm
  Evidence for the pathway: by sequence model
